Coenzyme A biosynthesis in Chlorobium limicola (strain DSM 245 / NBRC 103803 / 6330)

Class: Cofactor biosynthesis

Sub-pathway: CoA from (R)-pantothenate
Step 4 of 5: Phosphopantetheine adenylyltransferase, gene coaD (Clim_1186), UniProt B3ECH9, EC 2.7.7.3
  (R)-4'-phosphopantetheine + ATP + H(+) = 3'-dephospho-CoA + diphosphate [RHEA:19801]
  Cofactors: Mg(2+)
  Location: Cytoplasm
  Evidence for the pathway: by sequence model
